Pathway figure: Model; VPA induces the UPR pathway by increasing intracellular ceramide levels
Paper: Valproate Induces the Unfolded Protein Response by Increasing Ceramide Levels. Shyamalagauri Jadhav, et al. J Biol Chem. 2016 Oct 14;291(42):22253-22261. PMC5064004, F8
Automatic matches of the figure's words to Homo sapiens gene names (unchecked): HCN2, FEN1, ERN1

Caption: Model; VPA induces the UPR pathway by increasing intracellular ceramide levels. In the proposed model, VPA-mediated inositol depletion leads to increased expression of fatty acid elongases, specifically FEN1 and SUR4, which catalyze the synthesis of C24 and C26 fatty acids and ceramides, especially PHC containing C24–C26 fatty acids. Increased ceramide levels decrease expression of nutrient transporters, stressing the cell due to lack of nutrients and inducing the UPR pathway.
